Organism: Homo sapiens

Receptors in cell-cell communication lists:
- GUCY1A1 (Guanylate cyclase soluble subunit alpha-1): listed by NeuronChatDB; Gas
- GUCY1A2 (Guanylate cyclase soluble subunit alpha-2): listed by NeuronChatDB; Gas
- GUCY1B1 (Guanylate cyclase soluble subunit beta-1): listed by NeuronChatDB; Gas
- GUCY1B2 (Putative guanylate cyclase soluble subunit beta-2): listed by NeuronChatDB; Gas

Ligand: NO (made or released through NOS1+NOS2+NOS3)